Methaneselenol (cpd03401) in ModelSEED biochemistry

formula CH4Se, charge 0, mass 95.0; SMILES C[SeH]; InChIKey APKHDKJWSHYLEU-UHFFFAOYSA-N

Synonyms: Methylselenol; methylselenol

KEGG C05703; MetaCyc CPD-23339

Formed in:
- H2O + Se-Methylselenocysteine <=> NH3 + Pyruvate + Methaneselenol (rxn16207, EC 4.4.1.16)
- S-Adenosyl-L-methionine + Selenide <=> S-Adenosyl-homocysteine + Methaneselenol (rxn16212, EC 2.1.1.-)
- 2 NADPH + 3 H+ + Methylselenic acid => 2 H2O + 2 NADP + Methaneselenol (rxn16213, EC 1.8.1.9)
Consumed in:
- NH3 + 2-Oxobutyrate + Methaneselenol => H2O + Selenomethionine (rxn03263, EC 4.4.1.1, 4.4.1.11)
- S-Adenosyl-L-methionine + Methaneselenol <=> S-Adenosyl-homocysteine + H+ + Dimethyl selenide (rxn16210, EC 2.1.1.-)
- 2 Methaneselenol + Acceptor <=> dimethyl diselenide + Donor-H2 (rxn58733)